Curated chemical-gene interactions, Comparative Toxicogenomics Database
Organism: Bos taurus

The compound binds to protein:
- ALB (PMID 34450368)

Compound: perfluoro-n-nonanoic acid (MeSH C101816)
